ModelSEED biochemistry: EC 2.1.4

5 reactions.

Glycine + L-Arginine <=> Ornithine + Glycocyamine
  L-Arginine:glycine amidinotransferase, rxn00404; EC 2.1.4.1; dG'0 -0.1 +/- 0.0 kcal/mol (openTECR); KEGG R00565; MetaCyc GLYCINE-AMIDINOTRANSFERASE-RXN; Rhea 13201, 13202, 13203, 13204; also called arginine-glycine amidinotransferase; arginine-glycine transamidinase; glycine amidinotransferase; glycine transamidinase
L-Arginine + GABA <=> Ornithine + 4-Guanidinobutanoate
  L-Arginine:4-aminobutanoate amidinotransferase, rxn01461; EC 2.1.4.1; KEGG R01989
L-Arginine + Taurine <=> Ornithine + Taurocyamine
  L-arginine:taurine amidinotransferase, rxn14301; EC 2.1.4.1; KEGG R01686
Glycine + L-Arginine <=> Ornithine + Glycocyamine
  arginine-glycine transamidinase, rxn19855; EC 2.1.4.1; dG'0 -0.1 +/- 0.0 kcal/mol (openTECR); KEGG R00565; MetaCyc GLYCINE-AMIDINOTRANSFERASE-RXN; Rhea 13201, 13202, 13203, 13204; also called L-Arginine:glycine amidinotransferase; L-arginine:glycine amidinotransferase; arginine-glycine amidinotransferase; glycine amidinotransferase; obsolete duplicate of rxn00404
L-Arginine + 1-Amino-1-deoxy-scyllo-inositol 4-phosphate <=> Ornithine + N-Amidino-scyllo-inosamine 4-phosphate
  L-Arginine:1-amino-1-deoxy-scyllo-inositol-4-phosphate amindinotransferase, rxn02488; EC 2.1.4.2; KEGG R03477; MetaCyc 2.1.4.2-RXN; Rhea 13265, 13266, 13267, 13268; also called L-Arginine:1-amino-1-deoxy-scyllo-inositol-4-phosphate; L-arginine:1-amino-1-deoxy-scyllo-inositol-4-phosphate amidinotransferase; L-arginine:inosamine phosphate amidinotransferase; L-arginine:inosamine-P-amidinotransferase